Deacylation: reactions of human microbiome metabolites

Source: MiMeDB, the Microbial Metabolites Database

Reactions (main precursor => main product):
CL(10:0/10:0/26:0/26:1(11Z)) => Capric acid; enzyme: Cardiolipin-specific deacylase 1, mitochondrial; found in 1 microbe; source PathBank
CL(10:0/10:0/26:0/26:1(9Z)) => Capric acid; enzyme: Cardiolipin-specific deacylase 1, mitochondrial; found in 1 microbe; source PathBank
CL(10:0/12:0/12:0/24:0) => Capric acid; enzyme: Cardiolipin-specific deacylase 1, mitochondrial; found in 1 microbe; source PathBank
CL(10:0/12:0/12:0/26:0) => Capric acid; enzyme: Cardiolipin-specific deacylase 1, mitochondrial; found in 1 microbe; source PathBank
CL(10:0/12:0/12:0/26:1(11Z)) => Capric acid; enzyme: Cardiolipin-specific deacylase 1, mitochondrial; found in 1 microbe; source PathBank
CL(10:0/12:0/12:0/26:1(9Z)) => Capric acid; enzyme: Cardiolipin-specific deacylase 1, mitochondrial; found in 1 microbe; source PathBank
CL(10:0/12:0/12:0/28:0) => Capric acid; enzyme: Cardiolipin-specific deacylase 1, mitochondrial; found in 1 microbe; source PathBank
CL(10:0/12:0/12:0/28:1(11Z)) => Capric acid; enzyme: Cardiolipin-specific deacylase 1, mitochondrial; found in 1 microbe; source PathBank
CL(10:0/12:0/12:0/28:1(9Z)) => Capric acid; enzyme: Cardiolipin-specific deacylase 1, mitochondrial; found in 1 microbe; source PathBank
CL(10:0/12:0/12:0/30:0) => Capric acid; enzyme: Cardiolipin-specific deacylase 1, mitochondrial; found in 1 microbe; source PathBank
CL(10:0/12:0/14:0/22:0) => Capric acid; enzyme: Cardiolipin-specific deacylase 1, mitochondrial; found in 1 microbe; source PathBank
CL(10:0/12:0/14:0/24:0) => Capric acid; enzyme: Cardiolipin-specific deacylase 1, mitochondrial; found in 1 microbe; source PathBank
CL(10:0/12:0/14:0/24:1(11Z)) => Capric acid; enzyme: Cardiolipin-specific deacylase 1, mitochondrial; found in 1 microbe; source PathBank
CL(10:0/12:0/14:0/24:1(9Z)) => Capric acid; enzyme: Cardiolipin-specific deacylase 1, mitochondrial; found in 1 microbe; source PathBank
CL(10:0/12:0/14:0/26:0) => Capric acid; enzyme: Cardiolipin-specific deacylase 1, mitochondrial; found in 1 microbe; source PathBank
CL(10:0/12:0/14:0/26:1(11Z)) => Capric acid; enzyme: Cardiolipin-specific deacylase 1, mitochondrial; found in 1 microbe; source PathBank
CL(10:0/12:0/14:0/26:1(9Z)) => Capric acid; enzyme: Cardiolipin-specific deacylase 1, mitochondrial; found in 1 microbe; source PathBank
CL(10:0/12:0/14:0/28:0) => Capric acid; enzyme: Cardiolipin-specific deacylase 1, mitochondrial; found in 1 microbe; source PathBank
CL(10:0/12:0/14:0/28:1(11Z)) => Capric acid; enzyme: Cardiolipin-specific deacylase 1, mitochondrial; found in 1 microbe; source PathBank
CL(10:0/12:0/14:0/28:1(9Z)) => Capric acid; enzyme: Cardiolipin-specific deacylase 1, mitochondrial; found in 1 microbe; source PathBank
CL(10:0/12:0/14:0/30:0) => Capric acid; enzyme: Cardiolipin-specific deacylase 1, mitochondrial; found in 1 microbe; source PathBank
CL(10:0/12:0/14:1(11Z)/24:0) => Capric acid; enzyme: Cardiolipin-specific deacylase 1, mitochondrial; found in 1 microbe; source PathBank
CL(10:0/12:0/14:1(11Z)/24:1(11Z)) => Capric acid; enzyme: Cardiolipin-specific deacylase 1, mitochondrial; found in 1 microbe; source PathBank
CL(10:0/12:0/14:1(11Z)/24:1(9Z)) => Capric acid; enzyme: Cardiolipin-specific deacylase 1, mitochondrial; found in 1 microbe; source PathBank
CL(10:0/12:0/14:1(11Z)/26:0) => Capric acid; enzyme: Cardiolipin-specific deacylase 1, mitochondrial; found in 1 microbe; source PathBank
CL(10:0/12:0/14:1(11Z)/26:1(11Z)) => Capric acid; enzyme: Cardiolipin-specific deacylase 1, mitochondrial; found in 1 microbe; source PathBank
CL(10:0/12:0/14:1(11Z)/26:1(9Z)) => Capric acid; enzyme: Cardiolipin-specific deacylase 1, mitochondrial; found in 1 microbe; source PathBank
CL(10:0/12:0/14:1(11Z)/28:0) => Capric acid; enzyme: Cardiolipin-specific deacylase 1, mitochondrial; found in 1 microbe; source PathBank
CL(10:0/12:0/14:1(11Z)/28:1(11Z)) => Capric acid; enzyme: Cardiolipin-specific deacylase 1, mitochondrial; found in 1 microbe; source PathBank
CL(10:0/12:0/14:1(11Z)/28:1(9Z)) => Capric acid; enzyme: Cardiolipin-specific deacylase 1, mitochondrial; found in 1 microbe; source PathBank
CL(10:0/12:0/14:1(11Z)/30:0) => Capric acid; enzyme: Cardiolipin-specific deacylase 1, mitochondrial; found in 1 microbe; source PathBank
CL(10:0/12:0/14:1(9Z)/24:0) => Capric acid; enzyme: Cardiolipin-specific deacylase 1, mitochondrial; found in 1 microbe; source PathBank
CL(10:0/12:0/14:1(9Z)/24:1(11Z)) => Capric acid; enzyme: Cardiolipin-specific deacylase 1, mitochondrial; found in 1 microbe; source PathBank
CL(10:0/12:0/14:1(9Z)/24:1(9Z)) => Capric acid; enzyme: Cardiolipin-specific deacylase 1, mitochondrial; found in 1 microbe; source PathBank
CL(10:0/12:0/14:1(9Z)/26:0) => Capric acid; enzyme: Cardiolipin-specific deacylase 1, mitochondrial; found in 1 microbe; source PathBank
CL(10:0/12:0/14:1(9Z)/26:1(11Z)) => Capric acid; enzyme: Cardiolipin-specific deacylase 1, mitochondrial; found in 1 microbe; source PathBank
CL(10:0/12:0/14:1(9Z)/26:1(9Z)) => Capric acid; enzyme: Cardiolipin-specific deacylase 1, mitochondrial; found in 1 microbe; source PathBank
CL(10:0/12:0/14:1(9Z)/28:0) => Capric acid; enzyme: Cardiolipin-specific deacylase 1, mitochondrial; found in 1 microbe; source PathBank
CL(10:0/12:0/14:1(9Z)/28:1(11Z)) => Capric acid; enzyme: Cardiolipin-specific deacylase 1, mitochondrial; found in 1 microbe; source PathBank
CL(10:0/12:0/14:1(9Z)/28:1(9Z)) => Capric acid; enzyme: Cardiolipin-specific deacylase 1, mitochondrial; found in 1 microbe; source PathBank
CL(10:0/12:0/14:1(9Z)/30:0) => Capric acid; enzyme: Cardiolipin-specific deacylase 1, mitochondrial; found in 1 microbe; source PathBank
CL(10:0/12:0/15:0/23:1(11Z)) => Capric acid; enzyme: Cardiolipin-specific deacylase 1, mitochondrial; found in 1 microbe; source PathBank
CL(10:0/12:0/15:0/23:1(9Z)) => Capric acid; enzyme: Cardiolipin-specific deacylase 1, mitochondrial; found in 1 microbe; source PathBank
CL(10:0/12:0/15:0/25:0) => Capric acid; enzyme: Cardiolipin-specific deacylase 1, mitochondrial; found in 1 microbe; source PathBank
CL(10:0/12:0/15:0/25:1(11Z)) => Capric acid; enzyme: Cardiolipin-specific deacylase 1, mitochondrial; found in 1 microbe; source PathBank
CL(10:0/12:0/15:0/25:1(9Z)) => Capric acid; enzyme: Cardiolipin-specific deacylase 1, mitochondrial; found in 1 microbe; source PathBank
CL(10:0/12:0/15:0/27:0) => Capric acid; enzyme: Cardiolipin-specific deacylase 1, mitochondrial; found in 1 microbe; source PathBank
CL(10:0/12:0/15:0/27:1(11Z)) => Capric acid; enzyme: Cardiolipin-specific deacylase 1, mitochondrial; found in 1 microbe; source PathBank
CL(10:0/12:0/15:0/27:1(9Z)) => Capric acid; enzyme: Cardiolipin-specific deacylase 1, mitochondrial; found in 1 microbe; source PathBank
CL(10:0/12:0/15:0/29:0) => Capric acid; enzyme: Cardiolipin-specific deacylase 1, mitochondrial; found in 1 microbe; source PathBank
CL(10:0/12:0/15:1(11Z)/23:1(11Z)) => Capric acid; enzyme: Cardiolipin-specific deacylase 1, mitochondrial; found in 1 microbe; source PathBank
CL(10:0/12:0/15:1(11Z)/23:1(9Z)) => Capric acid; enzyme: Cardiolipin-specific deacylase 1, mitochondrial; found in 1 microbe; source PathBank
CL(10:0/12:0/15:1(11Z)/25:0) => Capric acid; enzyme: Cardiolipin-specific deacylase 1, mitochondrial; found in 1 microbe; source PathBank
CL(10:0/12:0/15:1(11Z)/25:1(11Z)) => Capric acid; enzyme: Cardiolipin-specific deacylase 1, mitochondrial; found in 1 microbe; source PathBank
CL(10:0/12:0/15:1(11Z)/25:1(9Z)) => Capric acid; enzyme: Cardiolipin-specific deacylase 1, mitochondrial; found in 1 microbe; source PathBank
CL(10:0/12:0/15:1(11Z)/27:0) => Capric acid; enzyme: Cardiolipin-specific deacylase 1, mitochondrial; found in 1 microbe; source PathBank
CL(10:0/12:0/15:1(11Z)/27:1(11Z)) => Capric acid; enzyme: Cardiolipin-specific deacylase 1, mitochondrial; found in 1 microbe; source PathBank
CL(10:0/12:0/15:1(11Z)/27:1(9Z)) => Capric acid; enzyme: Cardiolipin-specific deacylase 1, mitochondrial; found in 1 microbe; source PathBank
CL(10:0/12:0/15:1(11Z)/29:0) => Capric acid; enzyme: Cardiolipin-specific deacylase 1, mitochondrial; found in 1 microbe; source PathBank
CL(10:0/12:0/15:1(9Z)/23:1(11Z)) => Capric acid; enzyme: Cardiolipin-specific deacylase 1, mitochondrial; found in 1 microbe; source PathBank
CL(10:0/12:0/15:1(9Z)/23:1(9Z)) => Capric acid; enzyme: Cardiolipin-specific deacylase 1, mitochondrial; found in 1 microbe; source PathBank
CL(10:0/12:0/15:1(9Z)/25:0) => Capric acid; enzyme: Cardiolipin-specific deacylase 1, mitochondrial; found in 1 microbe; source PathBank
CL(10:0/12:0/15:1(9Z)/25:1(11Z)) => Capric acid; enzyme: Cardiolipin-specific deacylase 1, mitochondrial; found in 1 microbe; source PathBank
CL(10:0/12:0/15:1(9Z)/25:1(9Z)) => Capric acid; enzyme: Cardiolipin-specific deacylase 1, mitochondrial; found in 1 microbe; source PathBank
CL(10:0/12:0/15:1(9Z)/27:0) => Capric acid; enzyme: Cardiolipin-specific deacylase 1, mitochondrial; found in 1 microbe; source PathBank
CL(10:0/12:0/15:1(9Z)/27:1(11Z)) => Capric acid; enzyme: Cardiolipin-specific deacylase 1, mitochondrial; found in 1 microbe; source PathBank
CL(10:0/12:0/15:1(9Z)/27:1(9Z)) => Capric acid; enzyme: Cardiolipin-specific deacylase 1, mitochondrial; found in 1 microbe; source PathBank
CL(10:0/12:0/15:1(9Z)/29:0) => Capric acid; enzyme: Cardiolipin-specific deacylase 1, mitochondrial; found in 1 microbe; source PathBank
CL(10:0/12:0/16:0/20:0) => Capric acid; enzyme: Cardiolipin-specific deacylase 1, mitochondrial; found in 1 microbe; source PathBank
CL(10:0/12:0/16:0/22:0) => Capric acid; enzyme: Cardiolipin-specific deacylase 1, mitochondrial; found in 1 microbe; source PathBank
CL(10:0/12:0/16:0/22:1(11Z)) => Capric acid; enzyme: Cardiolipin-specific deacylase 1, mitochondrial; found in 1 microbe; source PathBank
CL(10:0/12:0/16:0/22:1(9Z)) => Capric acid; enzyme: Cardiolipin-specific deacylase 1, mitochondrial; found in 1 microbe; source PathBank
CL(10:0/12:0/16:0/24:0) => Capric acid; enzyme: Cardiolipin-specific deacylase 1, mitochondrial; found in 1 microbe; source PathBank
CL(10:0/12:0/16:0/24:1(11Z)) => Capric acid; enzyme: Cardiolipin-specific deacylase 1, mitochondrial; found in 1 microbe; source PathBank
CL(10:0/12:0/16:0/24:1(9Z)) => Capric acid; enzyme: Cardiolipin-specific deacylase 1, mitochondrial; found in 1 microbe; source PathBank
CL(10:0/12:0/16:0/26:0) => Capric acid; enzyme: Cardiolipin-specific deacylase 1, mitochondrial; found in 1 microbe; source PathBank
CL(10:0/12:0/16:0/26:1(11Z)) => Capric acid; enzyme: Cardiolipin-specific deacylase 1, mitochondrial; found in 1 microbe; source PathBank
CL(10:0/12:0/16:0/26:1(9Z)) => Capric acid; enzyme: Cardiolipin-specific deacylase 1, mitochondrial; found in 1 microbe; source PathBank
CL(10:0/12:0/16:0/28:0) => Capric acid; enzyme: Cardiolipin-specific deacylase 1, mitochondrial; found in 1 microbe; source PathBank
CL(10:0/12:0/16:0/28:1(11Z)) => Capric acid; enzyme: Cardiolipin-specific deacylase 1, mitochondrial; found in 1 microbe; source PathBank